# Slk (STE20-like kinase)

Organism: Mus musculus
Source: PhosphoSitePlus kinase-substrate dataset
Notation: residue and position, then seven residues on each side, with modifiable residues in lower case

Substrates (1):
- Pxn (paxillin): S250 SsPQRVTsSQQQTRI in Paxillin (in vitro, human kinase); S250 SsPQRVTsSQQQTRI in Paxillin (in vivo)
